Organism: Homo sapiens

Complexes listed under this subunit:
- [this subunit] x2 [PDB; PDB:3u1u, PDB:4l1p]

Subunit: RTF1